BCR-Mk
Type: complex
Organism: Homo sapiens
Identifier: SIGNOR-C433
Members: Immunoglobulin mu heavy chain, Immunoglobulin kappa light chain, CD79A, CD79B

Curated causal relations that act on it:
1. antigen (small molecule) up-regulates the activity of BCR-Mk (complex) by binding.
  Evidence (PMID 32323266; Homo sapiens, B-lymphocyte): The recognition of antigen by the BCR initiates BCR signaling cascade.
2. BLK (Tyrosine-protein kinase Blk) up-regulates the activity of BCR-Mk (complex) by phosphorylation.
  Evidence (PMID 32323266; Homo sapiens, B-lymphocyte): The CD79 molecules contain signaling molecules called immunoreceptor tyrosine-based activation motifs (ITAMs) in their intracellular portion. ITAMs are bound by the SRC kinases such as LYN, FYN and B-lymphoid tyrosine kinase (BLK). The crosslinking of BCR by specific antigens induces phosphorylation of ITAM tyrosines by these SRC kinases.
3. FYN (Tyrosine-protein kinase Fyn) up-regulates the activity of BCR-Mk (complex) by phosphorylation.
  Evidence (PMID 32323266; Homo sapiens, B-lymphocyte): The CD79 molecules contain signaling molecules called immunoreceptor tyrosine-based activation motifs (ITAMs) in their intracellular portion. ITAMs are bound by the SRC kinases such as LYN, FYN and B-lymphoid tyrosine kinase (BLK). The crosslinking of BCR by specific antigens induces phosphorylation of ITAM tyrosines by these SRC kinases.
4. LYN (Tyrosine-protein kinase Lyn) up-regulates the activity of BCR-Mk (complex) by phosphorylation.
  Evidence (PMID 32323266; Homo sapiens, B-lymphocyte): The CD79 molecules contain signaling molecules called immunoreceptor tyrosine-based activation motifs (ITAMs) in their intracellular portion. ITAMs are bound by the SRC kinases such as LYN, FYN and B-lymphoid tyrosine kinase (BLK). The crosslinking of BCR by specific antigens induces phosphorylation of ITAM tyrosines by these SRC kinases.
5. CD79A (B-cell antigen receptor complex-associated protein alpha chain) is a component of BCR-Mk (complex).
  Evidence (PMID 32323266; Homo sapiens, B-lymphocyte): BCR consists of a pair of identical immunoglob- ulin heavy (IgH) and light (IgL) chains. though membrane BCR per se is not able to transduce downstream signaling, it does so by making BCR complex with CD79. The extracellular portion of the BCR is non-covalently coupled to a disulfide-linked heterodimer of the CD79A and CD79B. This association allows expression of BCR on the plasma membrane and BCR internalization after antigen recognition.
6. CD79B (B-cell antigen receptor complex-associated protein beta chain) is a component of BCR-Mk (complex).
  Evidence (PMID 32323266; Homo sapiens, B-lymphocyte): BCR consists of a pair of identical immunoglob- ulin heavy (IgH) and light (IgL) chains. though membrane BCR per se is not able to transduce downstream signaling, it does so by making BCR complex with CD79. The extracellular portion of the BCR is non-covalently coupled to a disulfide-linked heterodimer of the CD79A and CD79B. This association allows expression of BCR on the plasma membrane and BCR internalization after antigen recognition.
7. Immunoglobulin kappa light chain (Immunoglobulin kappa light chain) is a component of BCR-Mk (complex).
  Evidence (PMID 32323265; Homo sapiens, B-lymphocyte): An antibody is composed of two identical HCs and two identical LCs (either kappa or lambda ), consisting of variable (V) and constant (C) regions linked by disulfide bonds. Pro- genitor B cells rearrange their Ig heavy chain (HC) genes to differentiate into precursor B (pre- B) cells that express μ HCs.
8. Immunoglobulin mu heavy chain (Immunoglobulin mu heavy chain) is a component of BCR-Mk (complex).
  Evidence (PMID 32323265; Homo sapiens, B-lymphocyte): An antibody is composed of two identical HCs and two identical LCs (either kappa or lambda ), consisting of variable (V) and constant (C) regions linked by disulfide bonds. Pro- genitor B cells rearrange their Ig heavy chain (HC) genes to differentiate into precursor B (pre- B) cells that express μ HCs.